CST3: pathway-derived functional interactions
Reactome functional interaction network. Organism: Homo sapiens.

CST3 acts on and is acted on by [activation, catalysis, same complex, shared input] FAM20C.
CST3 is acted on by [activation] FAM20A.